Protein Kinase Signaling Pathways in Plant-Colletotrichum Interaction
Protein Kinase Signaling Pathways in Plant-Colletotrichum Interaction. Lingyan Jiang, et al. Front Plant Sci. 2021;12:829645. PMC8811371, F1

Protein kinase-mediated signaling pathways in plant hosts. (A) Receptor kinases associated with resistance against C. higginsianum in Arabidopsis. Perception of microbe-/damage-associated molecular patterns (MAPMs/DAMPs) by cognate receptors (MAMP receptors, PEPR1/2) leads to the association of co-receptors (BAK1, SERK) and receptor-like cytoplasmic kinases (RLCKs, BIK1), and transphosphorylation within the complex. The phosphorylated BIK1 dissociates from the complex and phosphorylates RBOHD, triggering the production of ROS. Pathogen delivers the effector protein (NIS1) that inhibits the kinase activity of BAK1 and BIK1 and blocks the interaction of BIK1-RBOHD. BAK1 contributes to invasion resistance and is targeted by unknown effector(s) for degradation. BAK1 depletion results in increased release of PROPEP-derived DMAPs, activating the PEPR-mediated pathway that is required for post-invasion resistance. (B) MAPK-mediated defense responses in N. benthamiana and apple. Left: in N. benthamiana, pathogen recognition leads to activation of NtMEK2 by unidentified MAP3K(s). Activated NtMEK2 phosphorylates and activates downstream NtSIPK, NtNTF4, and NtWIPK, which interact with and phosphorylate transcription factor NtWRKY8. NtWRKY8 binds to the promoter of its target genes-related to resistance against C. orbiculare. Right: in apple, the MdMEK4-MdMPK3 cascade phosphorylates MdWRKY17 in response to C. fructicola. The phosphorylation of MdWRKY17 increases its binding to the promoter of MdDMR6, which promotes SA degradation and increases susceptibility to C. fructicola.

Candidate Homo sapiens genes, from OCR of the figure and alias matching: BAK1
